# MAPK3 (mitogen-activated protein kinase 3)

Organism: Homo sapiens
Source: PhosphoSitePlus regulatory sites

Modified sites with a known effect (7):
- K72 acetylation: KTRVAIKkISPFEHQ | domain Pkinase | function: enzymatic activity, inhibited; protein conformation; phosphorylation | process: transcription, inhibited | note: Inhibits phosphorylation | PMID 29259132
- T202 phosphorylation: HDHTGFLtEYVATRW | domain Pkinase | function: activity, induced; protein degradation; molecular association, regulation; intracellular localization; protein conformation; phosphorylation; enzymatic activity, induced | process: cell cycle regulation; carcinogenesis, induced; apoptosis, altered; apoptosis, induced; cell motility, induced; cell motility, inhibited; signaling pathway regulation; cell growth, induced; cell motility, altered; transcription, inhibited; cell growth, altered; cell differentiation, inhibited; carcinogenesis, inhibited; carcinogenesis, altered; cell growth, inhibited; transcription, induced; transcription, altered; autophagy, induced; cell differentiation, induced; apoptosis, inhibited; autophagy, inhibited; cytoskeletal reorganization | protein binding: TACE (induced); leupaxin (effect not reported); GSK3B (induced); KSR (induced) | PMID 10597231; 10925301; 11352917; 12368275; 12609989; 12808105; 12917346; 12952943; 15004239; 16149052; 16397900; 16585161; 17562849; 17667937; 17685427; 18042541; 18045996; 18519681; 18658095; 18775330; 19088846; 19106095; 19136702; 19144315; 19148492; 19765296; 20122898; 20228268; 20231899; 20868520; 21478863; 21530327; 21561860; 21685939; 21726627; 21730054; 21893193; 21917714; 21980390; 22385658; 23644655; 24486585; 24632852; 25538243; 26073130; 26079947; 26586479; 27323830; 28574827; 30987999; 31722981; 31736979; 31933886; 32081857; 32107290; 32678845; 32699415; 32722178; 33262462; 33627405; 33667549; 33731431; 33820494; 33828192; 34017102; 34209868; 34226680; 34262144; 34380633; 34473994; 34480897; 34497368; 34588619; 34611296; 34611309; 34642304; 34675408; 34743207; 34921013; 34992144; 35173310; 35293964; 35367211; 35414784; 35439648; 35544764; 36053753; 36216931; 36289618; 36346366; 36408842; 36455198; 36509141; 36529291; 36966223; 37016335; 37552603; 37993804; 38378752; 38383842; 38438882; 38509231; 7535768; 8444886
- Y204 phosphorylation: HTGFLTEyVATRWYR | domain Pkinase | function: activity, induced; protein degradation; molecular association, regulation; intracellular localization; protein conformation; phosphorylation; enzymatic activity, induced | process: cell cycle regulation; carcinogenesis, induced; apoptosis, altered; apoptosis, induced; cell motility, induced; cell motility, inhibited; signaling pathway regulation; cell growth, induced; cell motility, altered; transcription, inhibited; cell growth, altered; cell differentiation, inhibited; carcinogenesis, inhibited; carcinogenesis, altered; cell growth, inhibited; transcription, induced; transcription, altered; autophagy, induced; cell differentiation, induced; apoptosis, inhibited; autophagy, inhibited; cytoskeletal reorganization | protein binding: TACE (induced); ERK2 (induced); leupaxin (effect not reported); GSK3B (induced); KSR (induced) | PMID 10597231; 10925301; 11352917; 12368275; 12609989; 12808105; 12917346; 12952943; 15004239; 15059947; 16149052; 16397900; 16585161; 17562849; 17667937; 17685427; 18042541; 18045996; 18519681; 18658095; 18775330; 19088846; 19106095; 19136702; 19144315; 19148492; 19765296; 20122898; 20228268; 20231899; 20868520; 21478863; 21530327; 21561860; 21685939; 21726627; 21730054; 21893193; 21917714; 21980390; 22385658; 23644655; 24486585; 24632852; 25538243; 26073130; 26079947; 26586479; 27323830; 28574827; 30987999; 31722981; 31736979; 31933886; 32081857; 32107290; 32678845; 32699415; 32722178; 33262462; 33627405; 33667549; 33731431; 33820494; 33828192; 34017102; 34209868; 34226680; 34262144; 34380633; 34473994; 34480897; 34497368; 34588619; 34611296; 34611309; 34642304; 34675408; 34921013; 34992144; 35173310; 35293964; 35367211; 35414784; 35439648; 35544764; 36053753; 36216931; 36289618; 36346366; 36408842; 36455198; 36509141; 36529291; 36966223; 37016335; 37552603; 37993804; 38378752; 38383842; 38509231; 7535768; 8444886; 9124279
- T207 phosphorylation: FLTEYVAtRWYRAPE | domain Pkinase | function: enzymatic activity, inhibited | PMID 26823016
- K302 trimethylation: LFPKSDSkALDLLDR | domain Pkinase | function: enzymatic activity, induced | process: transcription, induced | note: SUV420H1 siRNA inhibits ERK expression | PMID 26586479
- S343 phosphorylation: PTDEVGQsPAAVGLG | function: molecular association, regulation; intracellular localization; enzymatic activity, induced | process: cell growth, induced | protein binding: 14-3-3 gamma (induced); PIK4CB (induced) | note: translocated to the Golgi in mitosis | PMID 26459638
- K361 trimethylation: DLPKERLkELIFQET | function: enzymatic activity, induced | process: transcription, induced | note: SUV420H1 siRNA inhibits ERK expression | PMID 26586479

Protein type: EC 2.7.11.24; KINASE; Kinase, protein; Protein kinase, CMGC; Protein kinase, Ser/Thr (non-receptor)
UniProt: P27361
